Hormone/cytokine signaling
KEGG network variation map nt06325, Homo sapiens
Category: Pathway view; Endocrine system

Members:
PRL-JAK-STAT signaling pathway (N00920): PRL -> PRLR -> JAK2 -> STAT5
LEP-LEPR signaling pathway (N01800): LEP -> LEPR -> JAK2 -> STAT3/5
ADIPOQ-ADIPOR signaling pathway (N01788): ADIPOQ -> ADIPOR -> APPL1
INS-AKT signaling pathway (N01708): INS -> INSR -> IRS -> PI3K
NPPA-NPR1 signaling (N01783): NPPA -> NPR1 -> cGMP -> PRKG1/2
NPPC-NPR2 signaling (N01787): NPPC -> NPR2 -> cGMP -> PRKG1/2
AVP-V2R-PKA signaling pathway (N00915): AVP -> AVPR2 -> GNAS -> ADCY3/6/9 -> cAMP -> PKA -> AQP2
PROK-PRKR-Gi-ERK signaling pathway (N00879): PROK1/2 -> PROKR1/2 -> GNAI -> ERK
EDN-EDNR signaling pathway (N01792): EDN1/2/3 -> EDNRA/B -> GNAQ,GNA11
GAL-GALR signaling pathway (N01793): GAL -> GALR -> GNAO1,GNAI,GNA11/12/13
HCRT-HCRTR signaling pathway (N01794): HCRT -> HCRTR1/2 -> GNAQ,GNA11/14/15,GNAS,GNAI
FGF23-NCC/NPT signaling pathway (N01823): FGF23 -> (FGFR1+KL) -> ERK -> SGK1 -> WNK1/4 -> NCC -> (Na+,CL-)(cyto)
SGK1-NHERF1+NPT signaling pathway (N01824): SGK1 -> (NHERF1+NPT) -> (Na+,Pi)(cyto)
